Regulon: CcpA regulon
Organism: Staphylococcus haemolyticus JCSC1435
Source: RegPrecise 3
Regulator type: Transcription factor
Regulation mode: repressor (activator)
Size: 96 genes in 54 operons
Method: comparative genomics reconstruction; positions are relative to the first gene's start codon
Biological process: Carbon catabolism
Effector: HPr, phosphocarrier protein; Fructose-1,6-diphosphate
Regulator family: LacI
Regulator locus tag: SH1186
Regulog: CcpA - Staphylococcaceae

Regulated operons:
- xylB. Sites: TAGAAAACGCTTTCTT at -95 (score 4.8); ATGATAACGTTTTCAT at -37 (score 4.9). Genes: xylB (SH0208): putative xylulokinase.
- treP-treA-treR. Site: ATGAAAGCCTTTACAA at -69 (score 4.9). Genes: treP (SH2538): phosphotransferase system trehalose-specific enzyme IIBC component homolog; treA (SH2537): trehalose-6-phosphate hydrolase; treR (SH2536): trehalose-6-phosphate-responsive transcriptional regulator.
- SH0371-SH0372-adhC. Site: ATGAAAACGTTTTCAT at -29 (score 5.3). Genes: SH0371: hypothetical transcriptional regulator, LacI family; SH0372: hypothetical Zn-dependent hydrolase; adhC (SH0373): Zn-dependent alcohol dehydrogenase, class III.
- SE1944. Site: ATTAAAACGCTTTCTT at -248 (score 4.7). Genes: SE1944 (SH0692): putative glycosyltransferase.
- sdhC-sdhA-sdhB. Sites: ATGGAAGCGTTTTCTA at -285 (score 4.7); TTGAAAAGACTTTCTT at -61 (score 4). Genes: sdhC (SH1814): succinate dehydrogenase cytochrome b subunit; sdhA (SH1813): succinate dehydrogenase flavoprotein subunit; sdhB (SH1812): succinate dehydrogenase iron-sulfur protein subunit.
- scrA. Site: TTGGAACCGGTTACAA at -63 (score 4.4). Genes: scrA (SH0671): PTS system sucrose-specific IIBC component.
- SAS074. Site: TTGAAAACGATTACAC at -63 (score 4.7). Genes: SAS074 (SH0868): hypothetical protein.
- SA2109. Site: ATGGAAGCGATTTCAA at -173 (score 4.8). Genes: SA2109 (SH0739): probable amino-acid or metabolite transporter.
- SA2105. Site: TTGTAAGCGTTTTCCT at -127 (score 4.7). Genes: SA2105 (SH0745): hypothetical protein.
- SA1975-SA1974-SA1973. Site: GTGTAATCGTTTTCAA at -129 (score 4.7). Genes: SA1975 (SH0869): predicted membrane-bound hydrolase; SA1974 (SH0870): UDP-N-acetylglucosamine pyrophosphorylase; SA1973 (SH0871): hemolysin III.
- SA1437-SA1436-SA1435-SA1434-SA1433-SA1432. Site: AAGTAAGCGATTACAT at -189 (score 4.8). Genes: SA1437 (SH1310): allophanate hydrolase subunit 1; SA1436 (SH1311): allophanate hydrolase subunit 2; SA1435 (SH1312): acetyl-CoA carboxylase (biotin carboxyl carrier subunit); SA1434 (SH1313): acetyl-CoA carboxylase (biotin carboxylase subunit); SA1433 (SH1314): putative lactame utilization protein; SA1432 (SH1315): putative transporter.
- SA1162. Site: ATGAAAGCGTTTCCTT at -29 (score 4.8). Genes: SA1162 (SH1581): hypothetical protein.
- SA0873. Site: TTGTAAACCTTTTCAA at -93 (score 4.9). Genes: SA0873 (SH1944): DJ-1/PfpI family protein.
- SA0511. Site: AAGAAAGCGCTTTTAT at -101 (score 4.4). Genes: SA0511 (SH2450): uncharacterized epimerase/dehydratase.
- SA0184-murQ-murT-murR. Site: ATGTAAGTGATTACAG at -33 (score 3.8). Genes: SA0184 (SH0743): hypothetical protein; murQ (SH0742): N-acetylmuramic acid 6-phosphate etherase; murT (SH0741): predicted N-acetylmuramate PTS system, IIBC components; murR (SH0740): predicted N-acetylmuramate-6-phosphate-responsive transcriptional regulator, RpiR family.
- rocA. Site: ATGTAAGCGATTGCAA at -128 (score 4.7). Genes: rocA (SH0500): 1-pyrroline-5-carboxylate dehydrogenase.
- rocD. Site: CTGTAAGGGCTTTCAT at -161 (score 4.5). Genes: rocD (SH1993): ornithine aminotransferase.
- rbsR2-rbsK-rbsD-rbsA-rbsC-rbsB. Site: ATGTAAGCGGTTACAT at -31 (score 5). Genes: rbsR2 (SH0174): transcriptional repressor of ribose operon; rbsK (SH0175): ribokinase; rbsD (SH0176): ribose ABC transporter permease protein; rbsA (SH0177): ribose ABC transporter ATP-binding protein; rbsC (SH0178): ribose ABC transporter permease; rbsB (SH0179): ribose ABC transporter (ribose-binding protein).
- putA. Site: TTGAAAACGCTTTCTA at -81 (score 5). Genes: putA (SH1157): proline dehydrogenase.
- ptaA-SE1402. Site: TCAAAAGCGCTTACAT at -101 (score 3.9). Genes: ptaA (SH1198): PTS system N-acetylglucosamine-specific IIBC component; SE1402 (SH1199): hypothetical hydrolase.
- pfoR-sdaAB-sdaAA. Sites: TTGAAAAGGTTTACAA at -270 (score 4.9); TTGAAATCGTTTTCTT at -116 (score 4.8). Genes: pfoR (SH0537): putative PTS transporter; sdaAB (SH0538): L-serine dehydratase beta chain; sdaAA (SH0539): L-serine dehydratase alpha chain.
- pfkA-pykA. Site: TATAAAACGTTTACAT at -152 (score 4.6). Genes: pfkA (SH1226): 6-phosphofructokinase; pykA (SH1227): pyruvate kinase.
- pckA. Site: ATGTAAAGGCTTACAA at -53 (score 4.9). Genes: pckA (SH1137): phosphoenolpyruvate carboxykinase.
- nanK. Site: TTGTAAACGCTATCAT at -150 (score 4.9). Genes: nanK (SH0281): predicted N-acetyl-D-mannosamine kinase, ROK family.
- nanA-nanT. Site: ATGATAGCGTTTACAA at -108 (score 4.9). Genes: nanA (SH0282): N-acetylneuraminate lyase; nanT (SH0283): predicted sialic acid transporter.
- mqo. Site: AAGAAAGCGTTTTAAT at -77 (score 4.7). Genes: mqo (SH0693): malate:quinone oxidoreductase.
- malR-malA. Site: TTGAAAGCGTTTACTA at -159 (score 5). Genes: malR (SH1407): maltose operon transcriptional repressor; malA (SH1408): alpha-D-1,4-glucosidase.
- lip. Site: ATGTAAACGCTTTCTC at -169 (score 4.7). Genes: lip (SH0168): triacylglycerol lipase precursor.
- kbl. Site: ATGATAGTGCTTTCAT at -74 (score 4.3). Genes: kbl (SH2457): 2-amino-3-ketobutyrate coenzyme A ligase.
- ipdC. Site: TTGTAAGTGTATTCTA at -41 (score 3.9). Genes: ipdC (SH0376): indole-3-pyruvate decarboxylase homolog.
- gudP. Site: TTGAAAACGATTTCAA at -241 (score 5). Genes: gudP (SH0566): glucarate transporter.
- gudB. Sites: TTGAAAACCCTTTAAA at -77 (score 4.5); ATGAAAGCGAAATCAT at -35 (score 4.3). Genes: gudB (SH1992): NAD-specific glutamate dehydrogenase.
- gntR-gntK-gntP. Site: AAGAAAGCGTTTGCAA at -81 (score 4.7). Genes: gntR (SH0574): gluconate operon transcriptional repressor; gntK (SH0575): gluconokinase; gntP (SH0576): gluconate permease.
- glvR. Sites: ATAAAAGCGTTTTCTT at -142 (score 4.3); TAGTAAACGCTTACAC at -115 (score 4.7). Genes: glvR (SH0731): transcriptional regulator of maltose utilization, RpiR family.
- glvC. Site: GTGTAAGCGTTTACTA at -121 (score 4.7). Genes: glvC (SH0732): maltose-specific enzyme IICB of PTS system.
- gltS. Site: TTTATAGCGCTTACAA at -64 (score 4.5). Genes: gltS (SH0713): sodium/glutamate symporter.
- glpF-glpK-glpD. Site: TTGACAACGCTTACAA at -128 (score 4.7). Genes: glpF (SH1614): glycerol uptake facilitator; glpK (SH1609): glycerol kinase; glpD (SH1608): aerobic glycerol-3-phosphate dehydrogenase.
- glcA. Site: TTGAAAACGCTTTATA at -171 (score 4.6). Genes: glcA (SH0521): glucose-specific PTS enzyme IIABC.
- fruR-fruB-fruA. Site: ATGTAAGCGTACACAT at -45 (score 4.3). Genes: fruR (SH2196): transcription repressor of fructose operon, DeoR family; fruB (SH2195): fructose 1-phosphate kinase; fruA (SH2194): PTS system fructose-specific IIABC component.
- fhs. Site: TTGGAAACGCTCTCAA at -138 (score 4.3). Genes: fhs (SH1190): formyltetrahydrofolate synthetase.
- fbp. Site: ATGTAAGCGGTTTTAT at -64 (score 4.3). Genes: fbp (SH0559): fructose-bisphosphatase.
- drp35. Site: TTGAAAACGATTACAT at -97 (score 5). Genes: drp35 (SH0300): lactonase Drp35.
- dhaK-dhaL-SA0607. Site: ATGATAGCGCATACAT at -64 (score 4.6). Genes: dhaK (SH2244): dihydroxyacetone kinase, DhaK subunit; dhaL (SH2243): dihydroxyacetone kinase, DhaL subunit; SA0607 (SH2242): hypothetical protein.
- citZ-citC. Site: TTGGAAGCCATTACAT at -42 (score 4.4). Genes: citZ (SH1230): citrate synthase; citC (SH1231): isocitrate dehyrogenase.
- citM. Site: ATGAAAACGTTTTCTA at -56 (score 5). Genes: citM (SH0421): citrate/H+ symporter, CitMHS family.
- ccpA. Site: AATAAAACGCTTACAA at -26 (score 4.6). Genes: ccpA (SH1186): catabolite control protein A.
- arcA-arcD-arcR. Site: ATGAAAGCGCTTTATA at -50 (score 4.7). Genes: arcA (SH0367): arginine deiminase; arcD (SH0368): arginine/ornithine antiporter; arcR (SH0369): transcription regulator of arginine catabolism, Crp/Fnr family.
- aldA. Site: AAGTAAACGCTTACAT at -77 (score 5.1). Genes: aldA (SH0547): aldehyde dehydrogenase.
- ald. Site: CTGATTGCGCTTTCAT at -52 (score 4.1). Genes: ald (SH1216): alanine dehydrogenase.
- acuA-acuC. Site: ATGAAATCGCTTTCTT at -144 (score 4.9). Genes: acuA (SH1188): acetoin utilization protein AcuA; acuC (SH1187): acetoin utilization protein AcuC.
- acsA. Site: AAGAAAGCGATTTCAT at -36 (score 4.9). Genes: acsA (SH1189): acetyl-CoA synthetase.
- acoL2. Site: ATAAAAGCGCTTACAA at -91 (score 4.6). Genes: acoL2 (SH0227): dihydrolipoamide dehydrogenase.
- acoL-acoA-acoB-acoC. Site: GAGAAAACGCTTACAT at -103 (score 4.7). Genes: acoL (SH0223): dihydrolipoamide dehydrogenase; acoA (SH0224): acetoin dehydrogenase E1 subunit alpha; acoB (SH0225): acetoin dehydrogenase E1 subunit beta; acoC (SH0226): acetoin dehydrogenase E2 component.
- aapA. Site: AAGAAAGCGTTTACAA at -61 (score 5). Genes: aapA (SH0623): D-serine/D-alanine/glycine transporter.
